Organism: Homo sapiens

Complexes listed under this subunit:
1. [this subunit] x2 [PDB; PDB:5xgs]
2. HT_DM_Cluster556: PLA2G6, [this subunit] [Compleat; PMID 22036573]

Subunit: RCC1L